Ortholog: acid stress chaperone HdeA
KEGG ortholog K19777
Symbol: hdeA

## Functional classification
* KEGG Orthology (KO) > Brite Hierarchies > Protein families: genetic information processing > Chaperones and folding catalysts
* Chaperones and folding catalysts > Other chaperones and cochaperones > Others

## Genes in model organisms
* Escherichia coli K-12 MG1655: hdeA

## References
* Hong W et al. Periplasmic protein HdeA exhibits chaperone-like activity exclusively within stomach pH range by transforming into disordered conformation. J Biol Chem 280:27029-34 (2005) PMID:15911614
